Curated chemical-gene interactions, Comparative Toxicogenomics Database
Organism: Mus musculus

Effects on cell and tissue processes:
- [Arsenic Trioxide co-treated with the compound] results in increased acid phosphatase activity, in Liver (PMID 17718811)
- [Arsenic Trioxide co-treated with the compound] results in increased acid phosphatase activity, in Spleen (PMID 17718811)
- [Arsenic Trioxide co-treated with the compound] affects alkaline phosphatase activity, in Spleen (PMID 17718811)
- [Arsenic Trioxide co-treated with the compound] results in decreased alkaline phosphatase activity, in Liver (PMID 17718811)
- [Arsenic Trioxide co-treated with the compound] affects lipid oxidation, in Spleen (PMID 17718811)
- [Arsenic Trioxide co-treated with the compound] affects lipid oxidation, in Liver (PMID 17718811)
- [Arsenic Trioxide co-treated with Alcohols co-treated with the compound] results in increased mitotic cell cycle, in Bone Marrow Cells (PMID 17718811)

Compound: Arsenicum Album-200 (MeSH C488405)
